Pathway figure: Proposed lignin biosynthetic pathways in Acorus tatarinowii
Paper: Exploring the biosynthetic pathway of lignin in Acorus tatarinowii Schott using de novo leaf and rhizome transcriptome analysis. Shengxiang Zhang, et al. Biosci Rep. 2021 Jun 25;41(6):BSR20210006. PMC8200657, F4

Caption: The relative expression of the unigenes encoding enzymes from each step, presented as heatmaps. Red and blue represent high and low expression levels, respectively. Non-dashed line arrows represent the identified enzymatic reactions, and dashed line arrows represent multiple enzymatic reactions through multiple steps.
